Regulon: pyrR regulon
Organism: Corynebacterium glutamicum ATCC 13032
Source: CoryneRegNet 7
Regulator gene: cg1817

Repressed targets (4):
- pyrH (cg2218): experimental
Operon starting at cg1817
  - pyrB (cg1816): experimental + predicted, PMID 26260458
  - pyrR (cg1817): site cggaccgcacagagaggcggggaa, experimental, PMID 26260458
  - pyrC (cg1815): experimental + predicted, PMID 26260458
